Organism: Salmonella paratyphi B (strain ATCC BAA-1250 / SPB7)

Sub-pathway: D-glyceraldehyde 3-phosphate and glycerone phosphate from D-glucose
Step 2 of 4: Glucose-6-phosphate isomerase, gene pgi (SPAB_05200), UniProt A9N1J6, EC 5.3.1.9
  alpha-D-glucose 6-phosphate = beta-D-fructose 6-phosphate [RHEA:11816]
  Location: Cytoplasm
  Evidence for the pathway: by sequence model
Step 3 of 4: ATP-dependent 6-phosphofructokinase, gene pfkA (SPAB_05034), UniProt A9MZE7, EC 2.7.1.11
  beta-D-fructose 6-phosphate + ATP = beta-D-fructose 1,6-bisphosphate + ADP + H(+) [RHEA:16109]
  Cofactors: Mg(2+)
  Regulation: Allosterically activated by ADP and other diphosphonucleosides, and allosterically inhibited by phosphoenolpyruvate.
  Location: Cytoplasm
  Function: Catalyzes the phosphorylation of D-fructose 6-phosphate to fructose 1,6-bisphosphate by ATP, the first committing step of glycolysis.
  Evidence for the pathway: by sequence model

Sub-pathway: D-glyceraldehyde 3-phosphate from glycerone phosphate
Step 1 of 1: Triosephosphate isomerase, gene tpiA (SPAB_05055), UniProt A9MZG8, EC 5.3.1.1
  D-glyceraldehyde 3-phosphate = dihydroxyacetone phosphate [RHEA:18585]
  Location: Cytoplasm
  Evidence for the pathway: by sequence model

Sub-pathway: pyruvate from D-glyceraldehyde 3-phosphate
Step 2 of 5: Phosphoglycerate kinase, gene pgk (SPAB_03827), UniProt A9N3Q5, EC 2.7.2.3
  (2R)-3-phosphoglycerate + ATP = (2R)-3-phospho-glyceroyl phosphate + ADP [RHEA:14801]
  Location: Cytoplasm
  Evidence for the pathway: by sequence model
Step 3 of 5: 2,3-bisphosphoglycerate-dependent phosphoglycerate mutase, gene gpmA (SPAB_02750), UniProt A9MTL3, EC 5.4.2.11
  (2R)-2-phosphoglycerate = (2R)-3-phosphoglycerate [RHEA:15901]
  Function: Catalyzes the interconversion of 2-phosphoglycerate and 3-phosphoglycerate.
  Evidence for the pathway: by sequence model
Step 3 of 5: Probable phosphoglycerate mutase GpmB, gene gpmB (SPAB_05763), UniProt A9N7F5, EC 5.4.2.-
  (2R)-2-phosphoglycerate = (2R)-3-phosphoglycerate [RHEA:15901]
  Evidence for the pathway: by sequence model
Step 3 of 5: 2,3-bisphosphoglycerate-independent phosphoglycerate mutase, gene gpmI (SPAB_04601), UniProt A9MVK6, EC 5.4.2.12
  (2R)-2-phosphoglycerate = (2R)-3-phosphoglycerate [RHEA:15901]
  Cofactors: Mn(2+)
  Evidence for the pathway: by sequence model
Step 4 of 5: Enolase, gene eno (SPAB_03665), UniProt A9N2F4, EC 4.2.1.11
  (2R)-2-phosphoglycerate = phosphoenolpyruvate + H2O [RHEA:10164]
  Cofactors: Mg(2+)
  Location: Cytoplasm. Secreted. Cell surface
  Evidence for the pathway: by sequence model

Pathway: glycolysis (carbohydrate degradation) in Salmonella paratyphi B (strain ATCC BAA-1250 / SPB7).
